MB: pathway-derived functional interactions
Reactome functional interaction network. Organism: Homo sapiens.

MB is acted on by [expression control] CTCF, RAD21.